# (2S)-methylsuccinyl-CoA dehydrogenase
EC 1.3.8.12
Class: Oxidoreductases > Acting on the CH-CH group of donors > With a flavin as acceptor
Systematic name: (2S)-methylsuccinyl-CoA:electron-transfer flavoprotein oxidoreductase
Also called: Mcd

Reaction:
(2S)-methylsuccinyl-CoA + electron-transfer flavoprotein = 2-methylfumaryl-CoA + reduced electron-transfer flavoprotein

Reactions in KEGG:
(2S)-Methylsuccinyl-CoA + Electron-transferring flavoprotein <=> 2-Methylfumaryl-CoA + Reduced electron-transferring flavoprotein (R09293)

Substrates:
(2S)-methylsuccinyl-CoA; electron-transfer flavoprotein

Products:
2-methylfumaryl-CoA; reduced electron-transfer flavoprotein

Pathways:
Glyoxylate and dicarboxylate metabolism (map00630)
Metabolic pathways (map01100)
Microbial metabolism in diverse environments (map01120)

Comment:
The enzyme, characterized from the bacterium Rhodobacter sphaeroides, is involved in the ethylmalonyl-CoA pathway for acetyl-CoA assimilation. The enzyme contains FAD.

Orthologs:
(2S)-methylsuccinyl-CoA dehydrogenase (mcd, K14448)

History:
EC 1.3.8.12 created 2015

References:
Erb TJ et al. (2S)-Methylsuccinyl-CoA dehydrogenase closes the ethylmalonyl-CoA pathway for acetyl-CoA assimilation. Mol Microbiol 73:992-1008 (2009) PMID:19703103
